Pathway: Carbohydrate degradation
Organism: Moorella thermoacetica (strain ATCC 39073 / JCM 9320)

Class: Carbohydrate degradation

Member: 5-deoxyribose 1-phosphate isomerase, gene drdI (Moth_0703), UniProt Q2RKL8, EC 5.3.1.-
  5-deoxy-alpha-D-ribose 1-phosphate => 5-deoxy-D-ribulose 1-phosphate [RHEA:61296]
  Evidence for the pathway: by sequence model
